MNXR153808: Demthylation of 15-O-desmethyl tacrolimus to 13,15-O-didesmethyl tacrolimus in hepatocytes

Reaction: S-adenosyl-L-homocysteine + H(+) + 15-DMT or M-III, 15-O-desmethyl tacrolimus = S-adenosyl-L-methionine + 13,15-O-didesmethyl tacrolimus
Mass and charge balanced.
Compounds:
- S-adenosyl-L-homocysteine (MNXM1102167; chebi:57856), C14H20N6O5S, charge 0, SMILES NC1=NC=NC2=C1N=CN2[C@@H]1O[C@H](CSCC[C@H]([NH3+])C(=O)[O-])[C@@H](O)[C@H]1O
- H(+) (MNXM1; mnx:PROTON), H, charge 1, SMILES [H+]
- 15-DMT or M-III, 15-O-desmethyl tacrolimus (MNXM744406; biggM:15dmt), C43H67NO12, charge 0, SMILES C=CCC1/C=C(\C)CC(C)CC(O)C2OC(O)(C(=O)C(=O)N3CCCCC3C(=O)OC(/C(C)=C/C3CCC(O)C(OC)C3)C(C)C(O)CC1=O)C(C)CC2OC
- S-adenosyl-L-methionine (MNXM1363767; chebi:59789), C15H23N6O5S, charge 1, SMILES C[S+](CC[C@H]([NH3+])C(=O)[O-])C[C@H]1O[C@@H](N2C=NC3=C2N=CN=C3N)[C@H](O)[C@@H]1O
- 13,15-O-didesmethyl tacrolimus (MNXM744404; biggM:1513tacr), C42H65NO12, charge 0, SMILES C=CCC1/C=C(/C)CC(C)CC(O)C(O)C2CC(C)C(O)(O2)C(=O)C(=O)N2CCCCC2C(=O)OC(C(C)=CC2CCC(O)C(OC)C2)C(C)C(O)CC1=O

The same reaction in each source database:
- BiGG 1513DTALThr (Demthylation of 15-O-desmethyl tacrolimus to 13,15-O-didesmethyl tacrolimus in hepatocytes): S-Adenosyl-L-methionine + 13,15-O-didesmethyl tacrolimus = H+ + S-Adenosyl-L-homocysteine + 15-DMT or M-III, 15-O-desmethyl tacrolimus
